CLEC2A
Organism: Homo sapiens
Protein name: C-type lectin domain family 2 member A

Receptors in cell-cell communication lists:
- KLRF2 (Killer cell lectin-like receptor subfamily F member 2): listed by CellPhoneDB (via LIANA), CellPhoneDB v5, CellTalkDB, ConnectomeDB2025, ICELLNET v2, LIANA consensus, LRdb, NicheNet v2, OmniPath ligrecextra, connectomeDB2020; Signaling by Lectin; ligand-receptor; plasma membrane ligand; PMID 24223577, 23803857, 20194751
- KLRB1 (Killer cell lectin-like receptor subfamily B member 1): listed by CellChatDB (via LIANA), CellChatDB v2, NicheNet v2; CLEC signalling; cell-cell contact; PMID 24223577